SRP14: pathway-derived functional interactions
Reactome functional interaction network. Organism: Homo sapiens.

- SRP14 is functionally linked, without direction, to [same complex, shared input] FAU, RPL10, RPL10A, RPL11, RPL12, RPL13, RPL13A, RPL14, RPL15, RPL17, RPL18, RPL18A, RPL19, RPL21, RPL22, RPL23, RPL23A, RPL24, RPL26, RPL27, RPL27A, RPL28, RPL29, RPL3, RPL30, RPL31, RPL32, RPL34, RPL35, RPL35A, RPL36, RPL36A, RPL37, RPL37A, RPL38, RPL39, RPL4, RPL41, RPL5, RPL6, RPL7, RPL7A, RPL8, RPL9, RPLP0, RPLP1, RPLP2, RPS10, RPS11, RPS12, RPS13, RPS14, RPS15, RPS15A, RPS16, RPS17, RPS18, RPS19, RPS2, RPS20, RPS21, RPS23, RPS24, RPS25, RPS26, RPS27, RPS27A, RPS28, RPS29, RPS3, RPS3A, RPS4X, RPS4Y1, RPS5, RPS6, RPS7, RPS8, RPS9, RPSA, SRPRA, SRPRB, UBA52.
- SRP14 is functionally linked, without direction, to [same complex] SRP19, SRP54, SRP68, SRP72, SRP9.
- SRP14 is functionally linked, without direction, to [shared input] DDOST, RPN1, RPN2, SEC61B, SEC61G, SSR1, SSR2, SSR3, SSR4, TRAM1.